Automatic matches of the figure's words to Homo sapiens gene names (unchecked): NPS, BAX, BBC3, PMAIP1, EHMT2, RCBTB1, EHMT1, GOLGA6A, WARS1

Caption: Possible mechanisms involved in ZnO NP-induced changes in HaCaT cells at epigenetic and molecular levels.Notes: ZnO NPs release ROS extra- and intracellularly. The transient ROS explosion and the ZnO NPs accumulated in perinucleus might result in G2/M cell cycle arrest associated with the nuclear stress (DNA damage and chromatin structure remodeling) before the viability of HaCaT cells was reduced. When the nucleus is subjected to stress, histone lysine residue modifications (H4K5ac and H3K9me2) near the DNA break regions might provide signals for recruitment of DNA repair proteins, resulting in the chromatin structure remodeling such as chromatin condensation and nucleus shrinking. The G2/M checkpoint prevented DNA-damaged cells from entering mitosis to allow for the repair of DNA prior to mitosis; the checkpoint signaling might activate pathways that lead to apoptosis if the damage is irreparable. The upregulation of the proapoptotic Bcl-2 family relevant genes Bax, Noxa, and Puma that are related to mitochondrial apoptotic pathway indicates that the apoptosis induced by ZnO NPs may be involved in mitochondrion damage. The mitochondrion squeezed by ZnO NPs directly may also result in mitochondrion dysfunction and subsequent cell apoptosis.Abbreviations: ZnO NPs, zinc oxide nanoparticles; ROS, reactive oxygen species.
Paper: Zinc oxide nanoparticles-induced epigenetic change and G2/M arrest are associated with apoptosis in human epidermal keratinocytes. Fei Gao, et al. Int J Nanomedicine. 2016;11:3859-3874. PMC4986971, F9
Pathway figure: Possible mechanisms involved in ZnO NP-induced changes in HaCaT cells at epigenetic and molecular levels.Notes: ZnO NPs release ROS extra- and intracellularly
